5-Deoxyribose-1-phosphate
KEGG compound C16637
Also called: 5-Deoxy-alpha-D-ribose-1-phosphate

Properties
Formula: C5H11O7P
Exact mass: 214.0242
Mol weight: 214.11

Reactions
5'-Deoxy-5-fluorouridine + Orthophosphate <=> 5-FU + 5-Deoxyribose-1-phosphate (R08222, EC 2.4.2.4)

Cross-references
CAS: 72448-60-3
PubChem: 51090963
NIKKAJI: J2.804.158F
